Reaction: diphosphate + AMP + L-Threonyl-tRNA(Thr) = L-threonine + ATP + a tRNAThr
Not balanced or not checked.
Compounds:
- diphosphate (MNXM11; chebi:33019), HO7P2, charge -3, SMILES [H]OP(=O)([O-])OP(=O)([O-])[O-]
- AMP (MNXM728294; chebi:456215), C10H12N5O7P, charge -2, SMILES NC1=NC=NC2=C1N=CN2[C@@H]1O[C@H](COP(=O)([O-])[O-])[C@@H](O)[C@H]1O
- L-Threonyl-tRNA(Thr) (MNXM741236; seedM:cpd12229)
- L-threonine (MNXM142; chebi:57926), C4H9NO3, charge 0, SMILES C[C@@H](O)[C@H]([NH3+])C(=O)[O-]
- ATP (MNXM3; chebi:30616), C10H12N5O13P3, charge -4, SMILES NC1=NC=NC2=C1N=CN2[C@@H]1O[C@H](COP(=O)([O-])OP(=O)([O-])OP(=O)([O-])[O-])[C@@H](O)[C@H]1O
- a tRNAThr (MNXM90883; metacycM:THR-tRNAs), C28H34N11O21P3*, charge -3, SMILES [*]OP(=O)([O-])OC[C@H]1O[C@@H](N2C=CC(N)=NC2=O)[C@H](O)[C@@H]1OP(=O)([O-])OC[C@H]1O[C@@H](N2C=CC(N)=NC2=O)[C@H](O)[C@@H]1OP(=O)([O-])OC[C@H]1O[C@@H](N2C=NC3=C(N)N=CN=C32)[C@H](O)[C@@H]1O

The same reaction in each source database:
- ModelSEED: ATP + L-Threonine + tRNA(Thr) = PPi + AMP + 2 H+ + L-Threonyl-tRNA(Thr)

Names: L-Threonine:tRNA(Thr) ligase (AMP-forming); R03663; Threonyl-tRNA synthetase; threonine--trna ligase; Threonyl-tRNA synthetase, mitochondrial; MST1; threonine--tRNA ligase
EC numbers: 6.1.1.3 (threonine--tRNA ligase)
Source identifiers: ModelSEED rxn06447, ModelSEED rxn30166
MetaNetX MNXR146548
